Pentose phosphate pathway in Streptococcus pneumoniae (strain ATCC 700669 / Spain 23F-1)

Class: Carbohydrate degradation

Sub-pathway: D-ribose 5-phosphate from D-ribulose 5-phosphate (non-oxidative stage)
Step 1 of 1: Ribose-5-phosphate isomerase A, gene rpiA (SPN23F07490), UniProt B8ZNH8, EC 5.3.1.6
  aldehydo-D-ribose 5-phosphate = D-ribulose 5-phosphate [RHEA:14657]
  Function: Catalyzes the reversible conversion of ribose-5-phosphate to ribulose 5-phosphate.
  Evidence for the pathway: by sequence model
